# MFS transporter, OCT family, solute carrier family 22 (organic cation transporter), member 1
KEGG ortholog K08198
Symbol: SLC22A1, OCT1

Pathways
Bile secretion (map04976)
Choline metabolism in cancer (map05231)

Functional classification
KEGG Orthology (KO) > Brite Hierarchies > Protein families: signaling and cellular processes > Transporters
Transporters > Solute carrier family (SLC) > SLC22: Organic cation/anion/zwitterion transporter
Transporters > Major facilitator superfamily (MFS) > Organic acid transporters > Organic cation transporter (OCT) family

Genes in model organisms
Homo sapiens (human): SLC22A1
Mus musculus (house mouse): Slc22a1
Rattus norvegicus (rat): Slc22a1

Cross-references
TC: 2.A.1.19.1 2.A.1.19.29

References
Zhang L et al. Cloning and functional expression of a human liver organic cation transporter. Mol Pharmacol 51:913-21 (1997) PMID:9187257
Klaassen CD and Aleksunes LM. Xenobiotic, bile acid, and cholesterol transporters: function and regulation. Pharmacol Rev 62:1-96 (2010) doi:10.1124/pr.109.002014
